Cytoplasmic aconitate hydratase (gene ACO1, UniProt P21399, HMDBP00726, locus 9p21.1); also called Aconitase, Citrate hydro-lyase, Ferritin repressor protein, IRE-BP 1, IRP1, Iron regulatory protein 1, Iron-responsive element-binding protein 1

Organism: Homo sapiens
EC: 4.2.1.3
Location: Cytoplasm
General function: Involved in metabolic process
Specific function: Iron sensor. Binds a 4Fe-4S cluster and functions as aconitase when cellular iron levels are high. Functions as mRNA binding protein that regulates uptake, sequestration and utilization of iron when cellular iron levels are low. Binds to iron-responsive elements (IRES) in target mRNA species when iron levels are low. Binding of a 4Fe-4S cluster precludes RNA binding. Catalyzes the isomerization of citrate to isocitrate via cis-aconitate (By similarity).
Domains: Aconitase (PF00330), Aconitase_C (PF00694)

Reactions:
Citric acid = Isocitric acid (experimental data; R01324)
reaction R01325 (experimental data)
reaction R01900 (experimental data)
reaction R03444 (experimental data)

Pathways:
2-Oxocarboxylic acid metabolism (map01210); Citrate cycle (TCA cycle) (map00020); Glyoxylate and dicarboxylate metabolism (map00630); Lysine biosynthesis (map00300); The oncogenic action of 2-hydroxyglutarate (SMP02291); The oncogenic action of D-2-hydroxyglutarate in  Hydroxygluaricaciduria (SMP02359); The Oncogenic Action of Fumarate (SMP02295); The oncogenic action of L-2-hydroxyglutarate in  Hydroxygluaricaciduria (SMP02358); The Oncogenic Action of Succinate (SMP02292); Warburg Effect (SMP00654)

Associated metabolites:
Citric acid; cis-Aconitic acid; Isocitric acid; Fe2+; Sulfide; Water; Homocitric acid; (Z)-But-1-ene-1,2,4-tricarboxylate

Gene Ontology:
Biological process: post-embryonic development; citrate metabolic process; cellular iron ion homeostasis; intestinal absorption; regulation of translation; response to iron(II) ion; tricarboxylic acid cycle
Cellular component: cytosol; endoplasmic reticulum; mitochondrion; Golgi apparatus
Function: binding; metal cluster binding; iron-sulfur cluster binding; 4 iron, 4 sulfur cluster binding
Molecular function: metal ion binding; 4 iron, 4 sulfur cluster binding; aconitate hydratase activity; citrate hydro-lyase (cis-aconitate-forming) activity; iron-responsive element binding; isocitrate hydro-lyase (cis-aconitate-forming) activity; mRNA 5'-UTR binding
Process: metabolic process

References:
PMID 15489334, PMID 15164053, PMID 1738601, PMID 2172968, PMID 1903202, PMID 1946430, PMID 8041788, PMID 19762596, PMID 19762597, PMID 20053667, PMID 16407072